Organism: Mus musculus

Ligands in cell-cell communication lists:
- Hc: listed by Cain 2020, NicheNet v1; predicted
- 3-Hydroxybutyric acid: listed by MEBOCOST; metabolite receptor; PMID 31685604, 35649469
- Agt (Angiotensinogen): listed by NicheNet v1; predicted
- Apln (Apelin): listed by NicheNet v1; predicted
- Butyric acid: listed by MEBOCOST; metabolite receptor
- Ccl19 (C-C motif chemokine 19): listed by NicheNet v1; predicted
- Ccl20 (C-C motif chemokine 20): listed by NicheNet v1; predicted
- Ccl21a (C-C motif chemokine 21a): listed by NicheNet v1; predicted
- Ccl25 (C-C motif chemokine 25): listed by NicheNet v1; predicted
- Ccl28 (C-C motif chemokine 28): listed by NicheNet v1; predicted
- Ccl5 (C-C motif chemokine 5): listed by NicheNet v1; predicted
- Cort (Cortistatin): listed by NicheNet v1; predicted
- Cxcl1 (Growth-regulated alpha protein): listed by NicheNet v1; predicted
- Cxcl10 (C-X-C motif chemokine 10): listed by NicheNet v1; predicted
- Cxcl11 (C-X-C motif chemokine 11): listed by NicheNet v1; predicted
- Cxcl12 (Stromal cell-derived factor 1): listed by NicheNet v1; predicted
- Cxcl13 (C-X-C motif chemokine 13): listed by NicheNet v1; predicted
- Cxcl16 (C-X-C motif chemokine 16): listed by NicheNet v1; predicted
- Cxcl2 (C-X-C motif chemokine 2): listed by NicheNet v1; predicted
- Cxcl5 (C-X-C motif chemokine 5): listed by NicheNet v1; predicted
- Cxcl9 (C-X-C motif chemokine 9): listed by NicheNet v1; predicted
- Gal (Galanin peptides): listed by NicheNet v1; predicted
- Gm13306: listed by NicheNet v1; predicted
- Insl5 (Insulin-like peptide INSL5): listed by NicheNet v1; predicted
- Npy (Pro-neuropeptide Y): listed by NicheNet v1; predicted
- Pdyn (Proenkephalin-B): listed by NicheNet v1; predicted
- Penk (Proenkephalin-A): listed by NicheNet v1; predicted
- Pf4 (Platelet factor 4): listed by NicheNet v1; predicted
- Pmch (Pro-MCH): listed by NicheNet v1; predicted
- Pnoc (Prepronociceptin): listed by NicheNet v1; predicted
- Pomc (Pro-opiomelanocortin): listed by NicheNet v1; predicted
- Ppbp: listed by NicheNet v1; predicted
- Ppy (Pancreatic polypeptide prohormone): listed by NicheNet v1; predicted
- Pyy (Peptide YY): listed by NicheNet v1; predicted
- Rln3 (Relaxin-3): listed by NicheNet v1; predicted
- Saa1 (Serum amyloid A-1 protein): listed by NicheNet v1; predicted
- Sst (Somatostatin): listed by NicheNet v1; predicted

Receptor: Hcar2
Protein name: Hydroxycarboxylic acid receptor 2